EC 3.4.24.45: atrolysin F (BRENDA)
Reaction: Cleavage of Val2-/-Asn, Gln4-/-His, Leu6-/-Cys, His10-/-Leu, Ala14-/-Leu and Tyr16-/-Leu bonds in insulin B chain
Class: Hydrolases > Acting on peptide bonds (peptidases) > Metalloendopeptidases
Synonyms: Crotalus atrox metalloendopeptidase f, Hemorrhagic toxin f, HT-f

Protein in Crotalus atrox: Western diamondback rattlesnake [Fox 1995, Nikai 1984]; studied in [Fox 2004]
Natural substrates and products in Crotalus atrox: Basement membranes surrounding capillaries + H2O -> ? (involved in disruption of capillary membranes) [Fox 1995]; Basement membranes surrounding capillaries + H2O -> ? (together with atrolysin A member of the class P-III hemorrhagic toxins) [Fox 1995]; Basement membranes surrounding capillaries + H2O -> ? (produces not only local hemorrhage in skin and muscle, but also systemic hemorrhage in internal organs such as intestine, kidney, lung, heart and liver) [Nikai 1984]
Substrates and products in Crotalus atrox: Basement membrane preparation + H2O -> ? [Fox 1995]; Collagen IV + H2O -> ? (basement membrane component) [Fox 1995]; Fibrinogen + H2O -> Hydrolyzed fibrinogen (cleaves gamma-chain, Aalpha and Bbeta-chains remain intact) [Fox 1995]; Fibronectin + H2O -> ? [Fox 1995]; Gelatin of collagen type I + H2O -> ? [Fox 1995]; Gelatin of collagen type III + H2O -> ? [Fox 1995]; Gelatin of collagen type IV + H2O -> ? [Fox 1995]; Laminin + H2O -> ? (basement membrane component) [Fox 1995]; Nidogen + H2O -> ? (basement membrane component) [Fox 1995]; Oxidized insulin B-chain + H2O -> Hydrolyzed oxidized insulin B-chain [Fox 1995]; casein + H2O -> ? [Nikai 1984]; Dimethylcasein + H2O -> ? [Nikai 1984, Fox 2004]; Fibrinogen + H2O -> Hydrolyzed fibrinogen (no coagulation; product: non-clottable products) [Nikai 1984]; Fibrinogen + H2O -> Hydrolyzed fibrinogen (cleaves gamma-chain, Aalpha and Bbeta-chains remain intact; product: non-clottable products) [Nikai 1984]; no hydrolysis of tosyl-L-Arg methyl ester or N-benzoyl-L-Arg ethyl ester [Nikai 1984]; Oxidized insulin B-chain + H2O -> Hydrolyzed oxidized insulin B-chain (cleaves Val2-Asn3, Gln4-His5, Leu6-Cys7, H10-Leu11, Ala14-Leu15, Tyr16-Leu17 bonds; product: several peptides) [Nikai 1984]; Fibrinogen + H2O -> ? [Fox 2004]; Oxidized insulin B-chain + H2O -> ? [Fox 2004]
Metals and ions in Crotalus atrox: Zn2+ (zinc metalloproteinase, 1 mol zinc/mol enzyme) [Fox 1995, Nikai 1984]; Zn2+ (essential for hemorrhagic and proteolytic activity) [Nikai 1984]; Zn2+ (1.15 mol per mol enzyme) [Fox 2004]
Inhibitors (-) in Crotalus atrox: 1,10-phenanthroline [Fox 1995]; EDTA [Fox 1995]; 1,10-phenanthroline (casein as substrate) [Nikai 1984]; EDTA (casein as substrate) [Nikai 1984]; 1,10-phenanthroline (inhibits proteolytic activity) [Fox 2004]; EDTA (inhibits proteolytic activity) [Fox 2004]
Source tissue in Crotalus atrox: venom [Fox 1995, Nikai 1984, Fox 2004]
Post-translational modification in Crotalus atrox: no glycoprotein [Fox 1995]
Subunits in Crotalus atrox: monomer (1 * 64000, Crotalus atrox, SDS-PAGE) [Fox 1995, Nikai 1984]; monomer (in the presence of 2-mercaptoethanol) [Nikai 1984]; monomer [Fox 2004]
Molecular weight in Crotalus atrox: 64000 Da (1 * 64000, Crotalus atrox, SDS-PAGE) [Fox 1995, Nikai 1984]; amino acid composition, immunologically not related to hemorrhagic toxin a or c [Nikai 1984]; 64000 Da (SDS-PAGE) [Fox 2004]
pH optimum in Crotalus atrox: pI: 7.7 [Fox 1995, Nikai 1984]
Temperature optimum in Crotalus atrox: 37 °C (assay at) [Nikai 1984]
Purification in Crotalus atrox: from lyophilized crude venom [Fox 1995, Nikai 1984]; ion-exchange chromatography and gel filtration [Fox 2004]
Application in Crotalus atrox: medicine (second-most potent hemorrhagic toxin of all the atrolysins, systemic hemorrhage in lung, kidney, liver, heart, destruction of muscle tissue) [Fox 2004]
Names used in Crotalus atrox: Hemorrhagic toxin f [Fox 2004]; HT-f [Fox 2004]

References:
[Fox 1995] Fox, J.W.; Bjarnason, J.B. Atrolysins: metalloproteinases from Crotalus atrox venom (1995), Methods Enzymol., 248, 368-387.
[Nikai 1984] Nikai, T.; Mori, N.; Kishida, M.; Sugihara, H.; Tu, A.T. Isolation and biochemical characterization of hemorrhagic toxin f from the venom of Crotalus atrox (western diamondback rattlesnake) (1984), Arch. Biochem. Biophys., 231, 309-319.
[Fox 2004] Fox, J.W.; Bjarnason, J.B. Atrolysin F (2004), Handbook Of Proteolytic Enzymes(Barrett,A. J. ,Rawlings,N. D. ,Woessner,J. F. ,Eds. )Academic Press, 1, 676-677.